Organism: Homo sapiens

Regulation collected from pathway and interaction resources:
- SRC (Proto-oncogene tyrosine-protein kinase Src) acts on [this gene product] [Kinexus; PMID 11713277]
- Signalling regulators without a cited paper, each acts on [this gene product]: ATM [PhosphoPoint]
- FOXP3 (Forkhead box protein P3) regulates transcription of [this gene product] [HTRIdb; PMID 20554955]
- MYC (Myc proto-oncogene protein) induces transcription of [this gene product] [DoRothEA-A, HTRI, HTRIdb, RegNetwork, TRED, DoRothEA confidence A; PMID 12747840]
- Binding partners, no direction known: [this gene product] [HINT, HPRD, InnateDB; PMID 16014379, 22329685, 22869114, 26905466, 27563403, 28691797, 28739258, 28968488, 29787766, 31503445, 31604935, 34329705, 36398895, 8643579, 9323207]

Intercellular roles and location: intracellular

Target: HINT1
Identifier: P49773
Protein name: Adenosine 5'-monophosphoramidase HINT1